Cannabidiolic acid (cpd07670) in ModelSEED biochemistry

formula C22H29O4, charge -1, mass 357.0; SMILES C=C(C)[C@@H]1CCC(C)=C[C@H]1c1c(O)cc(CCCCC)c(C(=O)[O-])c1O; InChIKey WVOLTBSCXRRQFR-DLBZAZTESA-M

Synonyms: 2,4-dihydroxy-3-[(1R,6R)-3-methyl-6-(prop-1-en-2-yl)cyclohex-2-en-1-yl]-6-pentylbenzoate; 2,4-dihydroxy-3-[(6R)-3-methyl-6-(prop-1-en-2-yl)cyclohex-2-en-1-yl]-6-pentylbenzoate; 3-p-mentha-1,8-dien-3-yl-6-pentyl-beta-resorcylic acid; CBDA; Cannabidiolate; cannabidiolate; cannabidiolate anion; cannabidiolate(1-)

KEGG C10784; MetaCyc CPD-7170; ChEBI 67136

Formed in:
- CBGA => 2 H+ + Cannabidiolic acid (rxn24480, EC 1.3.-.-)
- CBNRA => 2 H+ + Cannabidiolic acid (rxn24488, EC 1.3.-.-)
- O2 + CBGA => H2O2 + Cannabidiolic acid (rxn40049, EC 1.21.3.8)
- O2 + CBNRA => H2O2 + Cannabidiolic acid (rxn48246)
Consumed in:
- H+ + Cannabidiolic acid => CO2 + Cannabidiol (rxn24483)